EC 6.2.1.58: isophthalate-CoA ligase (BRENDA)

Protein in Syntrophorhabdus aromaticivorans: studied in [Junghare 2019]
Substrates and products in Syntrophorhabdus aromaticivorans: ATP + isophthalate + CoA -> AMP + diphosphate + isophthalyl-CoA [Junghare 2019]
Specific activity in Syntrophorhabdus aromaticivorans: 0.073 µmol/min/mg (cell-free extract, pH 7.6, temperature not specified in the publication) [Junghare 2019]
Function in Syntrophorhabdus aromaticivorans: physiological function (in isophthalate-grown cells, isophthalate is activated to isophthalyl-CoA by ATP-dependent isophthalate:CoA ligase, and subsequently decarboxylated to benzoyl-CoA by UbiD family isophthalyl-CoA decarboxylase (IPCD, EC 4.1.1.118) that requires a prenylated flavin mononucleotide cofactor supplied by UbiX to effect decarboxylation) [Junghare 2019]
Expression in Syntrophorhabdus aromaticivorans: up-regulated (expression is specifically induced by growth on isophthalate) [Junghare 2019]
Names used in Syntrophorhabdus aromaticivorans: IPCL [Junghare 2019]

References:
[Junghare 2019] Junghare, M.; Spiteller, D.; Schink, B. Anaerobic degradation of xenobiotic isophthalate by the fermenting bacterium Syntrophorhabdus aromaticivorans (2019), ISME J., 13, 1252-1268 .